Inositol-1-monophosphatase (suhB, b2533, UniProt P0ADG4); also called I-1-Pase, IMPase, Inositol-1-phosphatase

Organism: Escherichia coli K-12 MG1655
EC: 3.1.3.25
Location: Cytoplasmic
General function: Involved in phosphatidylinositol phosphorylation
Specific function: Myo-inositol phosphate + H(2)O = myo-inositol + phosphate

Reactions:
myo-Inositol phosphate + Water <=> Inositol + Phosphate
Myo-inositol phosphate + Water => Myoinositol + Inorganic phosphate

Metabolites:
D-Myo-inositol (1)-monophosphate; D-Myo-inositol 4-phosphate; Glycerol; Glycerol 2-phosphate; Inorganic phosphate; Inositol; Myo-inositol 1-phosphate; Myoinositol; Phosphate; Water

Gene Ontology:
Function: catalytic activity; hydrolase activity; hydrolase activity, acting on ester bonds; inositol or phosphatidylinositol phosphatase activity; inositol-1(or 4)-monophosphatase activity; phosphatase activity; phosphoric ester hydrolase activity

References:
PMID 9278503, PMID 10747806, PMID 16738553, PMID 8002619, PMID 9205837, PMID 2138605